Regulon: PaaR regulon
Organism: Rhodococcus sp. RHA1
Source: RegPrecise 3
Regulator type: Transcription factor
Regulation mode: repressor
Size: 15 genes in 5 operons
Method: comparative genomics reconstruction; positions are relative to the first gene's start codon
Biological process: Phenylacetic acid degradation
Effector: Phenylacetyl-CoA
Regulator family: TetR
Regulator locus tag: RHA1_ro02633
Regulog: PaaR - Actinobacteria

Regulated operons:
Operon paaR
  Site: TTCAACCGAACCTTCGGTCGGC at -80 (score 4.7)
  paaR (RHA1_ro02633): Transcriptional regulator of phenylacetic acid degradation, TetR family
Operon paaZ-ethD-paaI
  Sites: AATAACCGAATCTTCGGTCGGT at -128 (score 5.6); ACCGACCGAACGTACGGTGAAA at -32 (score 5.1)
  paaZ (RHA1_ro02864): Aldehyde dehydrogenase (EC 1.2.1.3), PaaZ
  ethD (RHA1_ro02865): Possible ethyl tert-butyl ether degradation protein EthD
  paaI (RHA1_ro02866): Phenylacetic acid degradation protein PaaI, thioesterase
Operon paaA-paaB-paaC-paaD-paaE-paaK
  Site: ACCAACCGATCATTCGGTAATA at -34 (score 5)
  paaA (RHA1_ro02859): Phenylacetate-CoA oxygenase, PaaA subunit
  paaB (RHA1_ro02858): Phenylacetate-CoA oxygenase, PaaB subunit
  paaC (RHA1_ro02857): Phenylacetate-CoA oxygenase, PaaC subunit
  paaD (RHA1_ro02856): Phenylacetate-CoA oxygenase, PaaD subunit
  paaE (RHA1_ro02855): Probable phenylacetic acid degradation NADH oxidoreductase paaE (EC 1.-.-.-)
  paaK (RHA1_ro02854): Phenylacetate-coenzyme A ligase (EC 6.2.1.30)
Operon paaJ-paaF-paaH-paaG
  Sites: TTTCACCGTACGTTCGGTCGGT at -149 (score 5.1); ACCGACCGAAGATTCGGTTATT at -53 (score 5.3)
  paaJ (RHA1_ro02863): Beta-ketoadipyl CoA thiolase (EC 2.3.1.-)
  paaF (RHA1_ro02862): Enoyl-CoA hydratase (EC 4.2.1.17)
  paaH (RHA1_ro02861): 3-hydroxybutyryl-CoA dehydrogenase (EC 1.1.1.157)
  paaG (RHA1_ro02860): Enoyl-CoA hydratase (EC 4.2.1.17)
Operon paaT
  Sites: ACCAACCGAACGTACGGTTATA at -124 (score 5.5); CCTGACCGAACAGTCGTTCGCA at -40 (score 4.8)
  paaT (RHA1_ro02082): Predicted phylacetic acid transporter PaaT
